KEGG pathway: CELL CYCLE (A) and P53 SIGNALING PATHWAY (B)
Bovid microRNAs involved in the process of spermatogonia differentiation into spermatocytes. Chuanfei Xu, et al. Int J Biol Sci. 2020;16(2):239-250. PMC6949159, F5

The KEGG pathway: CELL CYCLE (A) and P53 SIGNALING PATHWAY (B). Red represented the target genes of DE miRNA and Green represented the specific genes of bos taurus.

Candidate Homo sapiens genes, from OCR of the figure and alias matching: SKP2, BUB1, MYT1, ATM, ATR, BID, MYC, MDM2, PERP, AIFM2, TSC2, PTEN, SIAH1
